# S4a-S4a:*-O3c:C1a+C1a+O3c-C1a+C1a+O3c
KEGG reaction class RC02554 (atom-type changes at the reaction centre, the different atoms and the matched atoms)

## Substrate-product pairs
  Dimethyl sulfone / Dimethyl sulfoxide

## Reactions
  Dimethyl sulfoxide + H2O + NAD+ <=> Dimethyl sulfone + NADH + H+ (R09498)
  Dimethyl sulfoxide + NADH + H+ + Oxygen <=> Dimethyl sulfone + NAD+ + H2O (R12320)

## Pathways
  Sulfur metabolism (rn00920)
  Metabolic pathways (rn01100)
  Microbial metabolism in diverse environments (rn01120)
